Mrrf (MGI:MGI:1915121)
GO-CAM causal activity model. Organism: Mus musculus.

Other statements:
- Mrrf (located in mitochondrion) [high throughput direct assay: PMID 18614015]